Glycerides
Oncorhynchus mykiss, Comparative Toxicogenomics Database, MeSH D005989

Effects on cell and tissue processes:
- [cypermethrin affects acylglycerol homeostasis] which results in decreased abundance of Glycerides, in Blood (PMID 30801904)
